(2Z)-3-(3,4-dihydroxyphenyl)prop-2-enoic acid (cpd25047) in ModelSEED biochemistry

formula C9H7O4, charge -1, mass 180.0; SMILES O=C([O-])/C=C\c1ccc(O)c(O)c1; InChIKey QAIPRVGONGVQAS-RQOWECAXSA-M

Synonyms: (2Z)-3-(3,4-dihydroxyphenyl)prop-2-enoate; 3,4-dihydroxy-cis-cinnamate; 3,4-dihydroxy-cis-cinnamic acid; cis-3,4-dihydroxy-cinnamate; cis-caffeate; cis-caffeic acid

MetaCyc CPD-8098

Formed in:
- Caffeate <=> (2Z)-3-(3,4-dihydroxyphenyl)prop-2-enoic acid (rxn24826, EC 5.2.-.-, 5.2.1.-)
- (2Z)-3-(3,4-dihydroxyphenyl)prop-2-enoic acid [inside] <=> (2Z)-3-(3,4-dihydroxyphenyl)prop-2-enoic acid [outside] (rxn33510)
- Caffeate + hn <=> (2Z)-3-(3,4-dihydroxyphenyl)prop-2-enoic acid (rxn41305)
Consumed in:
- O2 + 2 (2Z)-3-(3,4-dihydroxyphenyl)prop-2-enoic acid => 2 H2O + 2 3-(2-propenoic acid)-o-benzoquinone (rxn24821, EC 1.10.3.1)
- O2 + 2 (2Z)-3-(3,4-dihydroxyphenyl)prop-2-enoic acid => 2 3-(2-propenoic acid)-o-benzoquinone (rxn30952)